Organism: Oryza sativa subsp. japonica (Rice)

Member: Protein ABERRANT PANICLE ORGANIZATION 1, gene APO1 (Os06g0665400), UniProt Q655Y0
  Location: Membrane; Multi-pass membrane protein
  Function: Component of SCF(ASK-cullin-F-box) E3 ubiquitin ligase complexes, which may mediate the ubiquitination and subsequent proteasomal degradation of target proteins (By similarity). Together with FL/APO2, involved in the temporal regulation of meristem identity during both vegetative and reproductive developments in an APO2-dependent manner (PubMed:15950602, PubMed:17666027, PubMed:19386809, PubMed:21910771, Ref.5, Ref.6). Promotes spikelet formation by suppressing the precocious conversion of inflorescence meristems to spikelet meristems, probably via a positive regulation of class-C floral homeotic genes, but not of class-B genes, and through the control of cell proliferation in meristems (PubMed:17666027, PubMed:19386809, PubMed:21119645, Ref.6). Mediates culm development and strength/diameter enhancement at internodes (PubMed:21119645, PubMed:25381289). Required for the regulation of the plastochron, floral organ identity, and floral determinacy (PubMed:15950602, PubMed:17666027, PubMed:19386809, Ref.6). Controls the number of primary rachis branches (PRBs) (PubMed:20151298). May trigger the formation of vascular bundle systems which, consequently, promote carbohydrate translocation to panicles (PubMed:20151298). Involved in ozone-induced grain yield regulation (PubMed:25923431).
  Evidence for the pathway: curator inference
Member: Coleoptile phototropism protein 1, gene CPT1 (Os02g0568200), UniProt Q5KS50
  Function: May act as a substrate-specific adapter of an E3 ubiquitin-protein ligase complex (CUL3-RBX1-BTB) which mediates the ubiquitination and subsequent proteasomal degradation of target proteins (By similarity). Plays a role as signal transduction component in coleoptile phototropism and lateral translocation of auxin.
Member: E3 ubiquitin-protein ligase DIS1, gene DIS1 (Os03g0356414), UniProt Q10L91, EC 2.3.2.27
  S-ubiquitinyl-[E2 ubiquitin-conjugating enzyme]-L-cysteine + [acceptor protein]-L-lysine = [E2 ubiquitin-conjugating enzyme]-L-cysteine + N(6)-ubiquitinyl-[acceptor protein]-L-lysine. PMID:21719639
  Location: Nucleus. Cytoplasm
  Evidence for the pathway: curator inference
Member: E3 ubiquitin-protein ligase EL5, gene EL5.1 (Os02g0559800), UniProt Q9LRB7, EC 2.3.2.27
  S-ubiquitinyl-[E2 ubiquitin-conjugating enzyme]-L-cysteine + [acceptor protein]-L-lysine = [E2 ubiquitin-conjugating enzyme]-L-cysteine + N(6)-ubiquitinyl-[acceptor protein]-L-lysine. PMID:12028574, PMID:16186120
  Location: Cell membrane; Single-pass membrane protein
Member: F-box protein GID2, gene GID2 (Os02g0580300), UniProt Q7XAK4
  Location: Nucleus
  Function: Essential component of some SCF-type E3 ligase complex that positively regulates the gibberellin signaling pathway. Upon gibberellin treatment, the complex mediates the ubiquitination and subsequent degradation of DELLA protein SLR1, a repressor of the gibberellin pathway, leading to activate the pathway.
Member: E3 ubiquitin-protein ligase GW2, gene GW2 (Os02g0244100), UniProt B9F4Q9, EC 2.3.2.27
  S-ubiquitinyl-[E2 ubiquitin-conjugating enzyme]-L-cysteine + [acceptor protein]-L-lysine = [E2 ubiquitin-conjugating enzyme]-L-cysteine + N(6)-ubiquitinyl-[acceptor protein]-L-lysine. PMID:17417637
  Location: Cytoplasm
  Function: E3 ubiquitin-protein ligase involved in the regulation of grain size. May limit grain width and weight by restricting cell proliferation of the spikelet hull. Possesses E3 ubiquitin-protein ligase activity in vitro.
  Evidence for the pathway: curator inference
Member: E3 ubiquitin-protein ligase CCNB1IP1 homolog, gene HEI10 (Os02g0232100), UniProt I6PL68, EC 2.3.2.27
  S-ubiquitinyl-[E2 ubiquitin-conjugating enzyme]-L-cysteine + [acceptor protein]-L-lysine = [E2 ubiquitin-conjugating enzyme]-L-cysteine + N(6)-ubiquitinyl-[acceptor protein]-L-lysine.
  Location: Nucleus. Chromosome
  Evidence for the pathway: curator inference
Member: Probable E3 ubiquitin-protein ligase HIP1, gene HIP1 (Os04g0648800), UniProt Q7XTV7, EC 2.3.2.27
  S-ubiquitinyl-[E2 ubiquitin-conjugating enzyme]-L-cysteine + [acceptor protein]-L-lysine = [E2 ubiquitin-conjugating enzyme]-L-cysteine + N(6)-ubiquitinyl-[acceptor protein]-L-lysine.
Member: ERAD-associated E3 ubiquitin-protein ligase HRD1, gene HRD1 (Os06g0301000), UniProt Q5Z880, EC 2.3.2.27
  S-ubiquitinyl-[E2 ubiquitin-conjugating enzyme]-L-cysteine + [acceptor protein]-L-lysine = [E2 ubiquitin-conjugating enzyme]-L-cysteine + N(6)-ubiquitinyl-[acceptor protein]-L-lysine.
  Location: Endoplasmic reticulum membrane; Multi-pass membrane protein
  Function: Probable component of the HRD1 ubiquitin ligase complex that mediates the rapid degradation of misfolded endoplasmic reticulum (ER) proteins, a process called ER-associated degradation (ERAD).
  Evidence for the pathway: curator inference
Member: E3 ubiquitin-protein ligase BRE1-like 1, gene HUB1 (Os04g0550400), UniProt Q7XU27, EC 2.3.2.27
  S-ubiquitinyl-[E2 ubiquitin-conjugating enzyme]-L-cysteine + [acceptor protein]-L-lysine = [E2 ubiquitin-conjugating enzyme]-L-cysteine + N(6)-ubiquitinyl-[acceptor protein]-L-lysine. PMID:26143250
  Location: Nucleus
  Evidence for the pathway: curator inference
Member: E3 ubiquitin-protein ligase BRE1-like 2, gene HUB2 (Os10g0565600), UniProt Q336R3, EC 2.3.2.27
  S-ubiquitinyl-[E2 ubiquitin-conjugating enzyme]-L-cysteine + [acceptor protein]-L-lysine = [E2 ubiquitin-conjugating enzyme]-L-cysteine + N(6)-ubiquitinyl-[acceptor protein]-L-lysine. PMID:26143250, PMID:26934377
  Location: Nucleus
  Evidence for the pathway: curator inference
Member: E3 ubiquitin-protein ligase IPI1, gene IPI1 (Os01g0350900), UniProt Q5Z8R1, EC 2.3.2.27
  S-ubiquitinyl-[E2 ubiquitin-conjugating enzyme]-L-cysteine + [acceptor protein]-L-lysine = [E2 ubiquitin-conjugating enzyme]-L-cysteine + N(6)-ubiquitinyl-[acceptor protein]-L-lysine. PMID:28298520
  Location: Nucleus
  Function: Functions as an E3 ligase that promotes polyubiquitination of SPL14/IPA1 for subsequent proteasomal degradation (PubMed:28298520). Regulates plant architecture by modulating SPL14/IPA1 abundance (PubMed:28298520). Promotes the degradation of SPL14/IPA1 in panicles, while it stabilizes SPL14/IPA1 in shoot apices (PubMed:28298520). Ubiquitinates the SPL14/IPA1-mediated complex with 'Lys-48'-linked polyubiquitin in panicles and 'Lys-63'-linked polyubiquitin chains in the shoot apex (PubMed:28298520).
  Evidence for the pathway: curator inference
Member: E3 ubiquitin-protein ligase makorin, gene MKRN (Os06g0318700), UniProt Q5ZA07, EC 2.3.2.27
  S-ubiquitinyl-[E2 ubiquitin-conjugating enzyme]-L-cysteine + [acceptor protein]-L-lysine = [E2 ubiquitin-conjugating enzyme]-L-cysteine + N(6)-ubiquitinyl-[acceptor protein]-L-lysine.
  Function: E3 ubiquitin ligase catalyzing the covalent attachment of ubiquitin moieties onto substrate proteins.
Member: MEIOTIC F-BOX protein MOF, gene MOF (Os04g0464966), UniProt Q7X7A4
  Location: Nucleus. Chromosome
  Function: Probable component of a SCF (SKP1-CULLIN-F-box protein) E3 ubiquitin-protein ligase complex and may function through the ubiquitin-mediated protein degradation or signaling pathway. Required for male meiotic prophase I progression. Required for telomere bouquet formation, homologous chromosome pairing and for the formation of the synaptonemal complex (SC), which stabilizes initial chromosomal axial associations and promotes crossover formation. Involved in meiotic DNA double-strand break (DSB) end-processing and repair, and is important in the recruitment of DSB repair proteins to the DSB sites.
  Evidence for the pathway: curator inference (PMID:27436711)
Member: BTB/POZ domain and ankyrin repeat-containing protein NH5.1, gene NH5.1 (Os11g0141900), UniProt Q2RAQ5
  Location: Nucleus. Cytoplasm
  Function: May act as a substrate-specific adapter of an E3 ubiquitin-protein ligase complex (CUL3-RBX1-BTB) which mediates the ubiquitination and subsequent proteasomal degradation of target proteins (By similarity). Transcriptional co-regulator involved in the promotion of leaf and floral meristem fate and determinacy (By similarity). Required for the abscission of senescent organs, probably by regulating the cell wall disorganization in abscission zones (AZs, e.g. pulvini at the base of leaves) (By similarity).
  Evidence for the pathway: by similarity
Member: BTB/POZ domain and ankyrin repeat-containing protein NH5.2, gene NH5.2 (Os12g0138500), UniProt Q2QXZ2
  Location: Nucleus. Cytoplasm
  Function: May act as a substrate-specific adapter of an E3 ubiquitin-protein ligase complex (CUL3-RBX1-BTB) which mediates the ubiquitination and subsequent proteasomal degradation of target proteins (By similarity). Transcriptional co-regulator involved in the promotion of leaf and floral meristem fate and determinacy (By similarity). Required for the abscission of senescent organs, probably by regulating the cell wall disorganization in abscission zones (AZs, e.g. pulvini at the base of leaves) (By similarity).
  Evidence for the pathway: by similarity
Member: BTB/POZ domain and ankyrin repeat-containing protein NPR1, gene NPR1 (Os01g0194300), UniProt Q9FDY4
  Location: Cytoplasm. Nucleus. Nucleus, nuclear body
  Function: Salicylic acid (SA)-binding substrate-specific adapter of an E3 ubiquitin-protein ligase complex (CUL3-RBX1-BTB) which mediates the ubiquitination and subsequent proteasomal degradation of target proteins (By similarity). Transcription cofactor that represses gene expression in the absence of salicylic acid (SA), when attached to negative cis-elements (W-box) with WRKY transcription factors, but stimulates gene expression upon activation by SA, when sumoylated and attached to positive cis-elements (as-1) with TGA transcription factors, thus conferring immunity through a series of gene regulations ending in a significant increase in antimicrobial and defense genes expression (By similarity). Key positive factor of disease resistance. Plays an essential role in benzothiadiazole (BTH)-induced resistance to the blast fungus disease caused by Magnaporthe oryzae (PubMed:20924648). Involved in defense response against the bacterial blight disease caused by Xanthomonas oryzae pv. oryzae (Xoo). Over-expression of NPR1/NH1 confers disease resistance to Xoo, but also enhances herbivore susceptibility (PubMed:17309686). Functions as a transcriptional coactivator of TGA2.1 and LG2 in vitro (PubMed:22353606). Involved in defense response against herbivore. Plants silencing NPR1/NH1 have increased herbivore-induced trypsin proteinase inhibitors and volatiles, which reduces the performance of the striped stem borer (SSB) Chilo suppressalis (PubMed:22694163).
  Evidence for the pathway: by similarity
Member: BTB/POZ domain and ankyrin repeat-containing protein NPR2, gene NPR2 (Os01g0767900), UniProt Q0JJ01
  Location: Nucleus
  Function: Salicylic acid (SA)-binding substrate-specific adapter of an E3 ubiquitin-protein ligase complex (CUL3-RBX1-BTB) which mediates the ubiquitination and subsequent proteasomal degradation of target proteins (By similarity). May be involved in regulating basal defense responses against pathogens, and may be involved in crosstalk between SA- and JA-dependent signaling pathways (By similarity). Does not seem to be involved in defense response against the bacterial blight disease caused by Xanthomonas oryzae pv. oryzae (Xoo) (PubMed:17309686). Over-expression of NPR2/NH2 does not confer disease resistance to Xoo (PubMed:17309686).
  Evidence for the pathway: by similarity
Member: BTB/POZ domain and ankyrin repeat-containing protein NPR3, gene NPR3 (Os03g0667100), UniProt Q75HA6
  Location: Nucleus
  Function: Salicylic acid (SA)-binding substrate-specific adapter of an E3 ubiquitin-protein ligase complex (CUL3-RBX1-BTB) which mediates the ubiquitination and subsequent proteasomal degradation of target proteins (By similarity). Involved in defense response against the bacterial blight disease caused by Xanthomonas oryzae pv. oryzae (Xoo). Plants expressing an NPR3/NH3 transgene driven by its native promoter show enhanced resistance to the Xoo pathogen, and exhibit elevated sensitivity to benzothiadiazole (BTH) treatment and enhanced induction of defense-related genes upon treatment with BTH (PubMed:20561248). Intriguingly, constitutive over-expression of NPR3/NH3 with a ubiquitin promoter does not confer disease resistance to Xoo (PubMed:17309686).
  Evidence for the pathway: by similarity
Member: BTB/POZ domain and ankyrin repeat-containing protein NPR5, gene NPR5 (Os01g0948900), UniProt A2CIR7
  Location: Nucleus. Cytoplasm
  Function: May act as a substrate-specific adapter of an E3 ubiquitin-protein ligase complex (CUL3-RBX1-BTB) which mediates the ubiquitination and subsequent proteasomal degradation of target proteins (By similarity). Transcriptional co-regulator involved in the promotion of leaf and floral meristem fate and determinacy (By similarity). Required for the abscission of senescent organs, probably by regulating the cell wall disorganization in abscission zones (AZs, e.g. pulvini at the base of leaves) (By similarity). Maybe involved in defense response against pathogens (By similarity).
  Evidence for the pathway: by similarity
Member: Putative adagio-like protein 2, gene Os02g0150800, UniProt Q67UX0
  Location: Nucleus
  Function: Component of an E3 ubiquitin ligase complex that plays a central role in blue light-dependent circadian cycles. Acts as a blue light photoreceptor, due to the presence of FMN, that mediates light-regulated protein degradation of critical clock components by targeting them to the proteasome complex (By similarity).
Member: E3 ubiquitin-protein ligase Os03g0188200, gene Os03g0188200, UniProt Q8H7N9, EC 2.3.2.27
  S-ubiquitinyl-[E2 ubiquitin-conjugating enzyme]-L-cysteine + [acceptor protein]-L-lysine = [E2 ubiquitin-conjugating enzyme]-L-cysteine + N(6)-ubiquitinyl-[acceptor protein]-L-lysine.
  Location: Membrane; Single-pass membrane protein
  Function: Possesses E3 ubiquitin-protein ligase in vitro.
Member: Probable E3 ubiquitin-protein ligase BAH1-like 1, gene Os03g0650900, UniProt Q7XZZ3, EC 2.3.2.27
  S-ubiquitinyl-[E2 ubiquitin-conjugating enzyme]-L-cysteine + [acceptor protein]-L-lysine = [E2 ubiquitin-conjugating enzyme]-L-cysteine + N(6)-ubiquitinyl-[acceptor protein]-L-lysine.
Member: Transport inhibitor response 1-like protein Os04g0395600, gene Os04g0395600, UniProt Q7XVM8
  Location: Nucleus
Member: E3 ubiquitin-protein ligase Os04g0590900, gene Os04g0590900, UniProt Q7XLY8, EC 2.3.2.27
  S-ubiquitinyl-[E2 ubiquitin-conjugating enzyme]-L-cysteine + [acceptor protein]-L-lysine = [E2 ubiquitin-conjugating enzyme]-L-cysteine + N(6)-ubiquitinyl-[acceptor protein]-L-lysine.
  Location: Membrane; Single-pass membrane protein
Member: Transport inhibitor response 1-like protein Os05g0150500, gene Os05g0150500, UniProt Q0DKP3
  Location: Nucleus
Member: E3 ubiquitin-protein ligase Os06g0535400, gene Os06g0535400, UniProt Q5Z5F2, EC 2.3.2.27
  S-ubiquitinyl-[E2 ubiquitin-conjugating enzyme]-L-cysteine + [acceptor protein]-L-lysine = [E2 ubiquitin-conjugating enzyme]-L-cysteine + N(6)-ubiquitinyl-[acceptor protein]-L-lysine.
  Location: Membrane; Multi-pass membrane protein
  Function: Possesses E3 ubiquitin-protein ligase in vitro.
Member: Adagio-like protein 1, gene Os06g0694000, UniProt Q5Z8K3
  Location: Nucleus
  Function: Component of an E3 ubiquitin ligase complex that plays a central role in blue light-dependent circadian cycles. Acts as a blue light photoreceptor, due to the presence of FMN, that mediates light-regulated protein degradation of critical clock components by targeting them to the proteasome complex (By similarity).
Member: Probable E3 ubiquitin-protein ligase BAH1-like 2, gene Os07g0673200, UniProt Q7XI73, EC 2.3.2.27
  S-ubiquitinyl-[E2 ubiquitin-conjugating enzyme]-L-cysteine + [acceptor protein]-L-lysine = [E2 ubiquitin-conjugating enzyme]-L-cysteine + N(6)-ubiquitinyl-[acceptor protein]-L-lysine.
Member: Transport inhibitor response 1-like protein Os11g0515500, gene Os11g0515500, UniProt Q2R3K5
  Location: Nucleus
Member: Adagio-like protein 3, gene Os11g0547000, UniProt Q2R2W1
  Location: Nucleus
  Function: Component of an E3 ubiquitin ligase complex that plays a central role in blue light-dependent circadian cycles. Acts as a blue light photoreceptor, due to the presence of FMN, that mediates light-regulated protein degradation of critical clock components by targeting them to the proteasome complex. The SCF(ADO3) E3 ubiquitin ligase complex is involved in the regulation of circadian clock-dependent processes including transition to flowering time, hypocotyl elongation, cotyledons and leaf movement rhythms (By similarity).
Member: Pre-mRNA-processing factor 19, gene PRP19 (Os10g0466300), UniProt Q9AV81, EC 2.3.2.27
  S-ubiquitinyl-[E2 ubiquitin-conjugating enzyme]-L-cysteine + [acceptor protein]-L-lysine = [E2 ubiquitin-conjugating enzyme]-L-cysteine + N(6)-ubiquitinyl-[acceptor protein]-L-lysine. PMID:19825583
  Location: Nucleus
  Function: Probable ubiquitin-protein ligase which is mainly involved pre-mRNA splicing and DNA repair.
  Evidence for the pathway: experimental (PMID:19825583)
Member: U-box domain-containing protein 12, gene PUB12 (Os06g0102700), UniProt Q5VRH9, EC 2.3.2.27
  S-ubiquitinyl-[E2 ubiquitin-conjugating enzyme]-L-cysteine + [acceptor protein]-L-lysine = [E2 ubiquitin-conjugating enzyme]-L-cysteine + N(6)-ubiquitinyl-[acceptor protein]-L-lysine.
Member: U-box domain-containing protein 24, gene PUB24 (Os03g0657100), UniProt Q10FT0, EC 2.3.2.27
  S-ubiquitinyl-[E2 ubiquitin-conjugating enzyme]-L-cysteine + [acceptor protein]-L-lysine = [E2 ubiquitin-conjugating enzyme]-L-cysteine + N(6)-ubiquitinyl-[acceptor protein]-L-lysine. PMID:30920691
  Location: Cytoplasm, cytosol. Nucleus
  Evidence for the pathway: curator inference
Member: U-box domain-containing protein 4, gene PUB4 (Os02g0234300), UniProt Q6EUK7, EC 2.3.2.27
  S-ubiquitinyl-[E2 ubiquitin-conjugating enzyme]-L-cysteine + [acceptor protein]-L-lysine = [E2 ubiquitin-conjugating enzyme]-L-cysteine + N(6)-ubiquitinyl-[acceptor protein]-L-lysine.
Member: U-box domain-containing protein 57, gene PUB57 (Os03g0424200), UniProt Q0DR28, EC 2.3.2.27
  S-ubiquitinyl-[E2 ubiquitin-conjugating enzyme]-L-cysteine + [acceptor protein]-L-lysine = [E2 ubiquitin-conjugating enzyme]-L-cysteine + N(6)-ubiquitinyl-[acceptor protein]-L-lysine.
  Function: Possesses E3 ubiquitin-protein ligase in vitro. May be involved in cell death signaling.
Member: U-box domain-containing protein 70, gene PUB70 (Os06g0163000), UniProt Q5WA76, EC 2.3.2.27, 2.7.11.-
  L-seryl-[protein] + ATP = O-phospho-L-seryl-[protein] + ADP + H(+) [RHEA:17989]
  L-threonyl-[protein] + ATP = O-phospho-L-threonyl-[protein] + ADP + H(+) [RHEA:46608]
  S-ubiquitinyl-[E2 ubiquitin-conjugating enzyme]-L-cysteine + [acceptor protein]-L-lysine = [E2 ubiquitin-conjugating enzyme]-L-cysteine + N(6)-ubiquitinyl-[acceptor protein]-L-lysine.
  Function: Functions as an E3 ubiquitin ligase. Is recruited by MODD to promote ubiquitination of BZIP46, a positive regulator of abscisic acid (ABA) signaling and drought stress tolerance.
Member: U-box domain-containing protein 73, gene PUB73 (Os02g0490000), UniProt Q6K762, EC 2.3.2.27
  S-ubiquitinyl-[E2 ubiquitin-conjugating enzyme]-L-cysteine + [acceptor protein]-L-lysine = [E2 ubiquitin-conjugating enzyme]-L-cysteine + N(6)-ubiquitinyl-[acceptor protein]-L-lysine.
  Function: Possesses E3 ubiquitin-protein ligase in vitro.
Member: Ring-type E3 ubiquitin ligase 454, gene RING454 (LOC_Os03g42760), UniProt Q75LV6, EC 2.3.2.31
  [E2 ubiquitin-conjugating enzyme]-S-ubiquitinyl-L-cysteine + [acceptor protein]-L-lysine = [E2 ubiquitin-conjugating enzyme]-L-cysteine + [acceptor protein]-N(6)-ubiquitinyl-L-lysine. PMID:40074903
  Cofactors: Zn(2+)
  Regulation: E3 ligase activity is enhanced by the rice stripe virus (RSV) coat protein CP.
  Location: Nucleus, nucleoplasm. Cytoplasm
  Evidence for the pathway: experimental (PMID:40074903)
Member: Ring-type E3 ubiquitin ligase 455, gene RING455 (LOC_Os03g42780), UniProt Q10GJ1, EC 2.3.2.31
  [E2 ubiquitin-conjugating enzyme]-S-ubiquitinyl-L-cysteine + [acceptor protein]-L-lysine = [E2 ubiquitin-conjugating enzyme]-L-cysteine + [acceptor protein]-N(6)-ubiquitinyl-L-lysine.
  Cofactors: Zn(2+)
  Evidence for the pathway: curator inference
Member: Probable E3 ubiquitin-protein ligase RZFP34, gene RZFP34 (Os01g0719100), UniProt Q5JL96, EC 2.3.2.27
  S-ubiquitinyl-[E2 ubiquitin-conjugating enzyme]-L-cysteine + [acceptor protein]-L-lysine = [E2 ubiquitin-conjugating enzyme]-L-cysteine + N(6)-ubiquitinyl-[acceptor protein]-L-lysine.
  Location: Nucleus
  Function: Possesses transactivation activity in yeast cells (Ref.1). Involved in the regulation of stomatal aperture. May modulate the expression of genes that control stomata opening during heat shock or drought stress (PubMed:25002225).
  Evidence for the pathway: curator inference
Member: E3 ubiquitin-protein ligase SIRP1, gene SIRP1 (Os05g0488800), UniProt Q6AVN2, EC 2.3.2.27
  S-ubiquitinyl-[E2 ubiquitin-conjugating enzyme]-L-cysteine + [acceptor protein]-L-lysine = [E2 ubiquitin-conjugating enzyme]-L-cysteine + N(6)-ubiquitinyl-[acceptor protein]-L-lysine. PMID:27118216
  Location: Cytoplasm
  Function: Possesses E3 ubiqutin-protein ligase activity in vitro. Acts as negative regulator of salinity stress tolerance mediated by the ubiquitin-proteasome degradation pathway.
  Evidence for the pathway: curator inference
Member: SKP1-like protein 1, gene SKP1 (Os11g0456300), UniProt Q6PL11
  Location: Nucleus
  Function: Involved in ubiquitination and subsequent proteasomal degradation of target proteins. Together with CUL1, a RING-box and a F-box protein, it forms a SCF E3 ubiquitin ligase complex. The functional specificity of this complex depends on the type of F-box protein. In the SCF complex, it serves as an adapter that links the F-box protein to CUL1.
  Evidence for the pathway: by similarity
Member: SKP1-like protein 20, gene SKP20 (Os09g0539500), UniProt Q651E8
  Location: Nucleus
  Function: Involved in ubiquitination and subsequent proteasomal degradation of target proteins. Together with CUL1, a RING-box and a F-box protein, it forms a SCF E3 ubiquitin ligase complex. The functional specificity of this complex depends on the type of F-box protein. In the SCF complex, it serves as an adapter that links the F-box protein to CUL1.
  Evidence for the pathway: by similarity
Member: SKP1-like protein 5, gene SKP5 (Os09g0274700), UniProt Q6H4D6
  Location: Nucleus
  Function: Involved in ubiquitination and subsequent proteasomal degradation of target proteins. Together with CUL1, a RING-box and a F-box protein, it forms a SCF E3 ubiquitin ligase complex. The functional specificity of this complex depends on the type of F-box protein. In the SCF complex, it serves as an adapter that links the F-box protein to CUL1.
  Evidence for the pathway: by similarity
Member: E3 ubiquitin-protein ligase SPL11, gene SPL11 (Os12g0570000), UniProt Q0IMG9, EC 2.3.2.27
  S-ubiquitinyl-[E2 ubiquitin-conjugating enzyme]-L-cysteine + [acceptor protein]-L-lysine = [E2 ubiquitin-conjugating enzyme]-L-cysteine + N(6)-ubiquitinyl-[acceptor protein]-L-lysine.
  Location: Nucleus. Cytoplasm
  Function: E3 ubiquitin-protein ligase that negatively regulates programmed cell death and disease resistance. Participates in flowering time control by mediating ubiquitination and subsequent proteasomal degradation of SPIN1.
Member: E3 ubiquitin-protein ligase SRFP1, gene SRFP1 (Os03g0348900), UniProt Q10LI1, EC 2.3.2.27
  S-ubiquitinyl-[E2 ubiquitin-conjugating enzyme]-L-cysteine + [acceptor protein]-L-lysine = [E2 ubiquitin-conjugating enzyme]-L-cysteine + N(6)-ubiquitinyl-[acceptor protein]-L-lysine. PMID:25667045
  Location: Nucleus. Cytoplasm
  Function: Possesses E3 ubiquitin-protein ligase activity in vitro. Possesses transactivation activity in yeast cells. May modulate abiotic stress responses by negatively regulating antioxidant enzymes-mediated reactive oxygen species (ROS) removal.
  Evidence for the pathway: curator inference
Member: U-box domain-containing protein 75, gene TUD1 (Os03g0232600), UniProt Q10PI9, EC 2.3.2.27
  S-ubiquitinyl-[E2 ubiquitin-conjugating enzyme]-L-cysteine + [acceptor protein]-L-lysine = [E2 ubiquitin-conjugating enzyme]-L-cysteine + N(6)-ubiquitinyl-[acceptor protein]-L-lysine.
  Location: Cell membrane; Peripheral membrane protein
  Function: E3 ubiquitin ligase that may function as positive regulator of brassinosteroid (BR) signaling. Possesses E3 ubiquitin ligase in vitro (PubMed:23526892, PubMed:24299927). Acts together with the heterotrimeric G alpha subunit GPA1 at the plasma membrane to mediate a BR signaling pathway that affects plant growth and development. Does not seem to be involved in gibberellin or cytokinin responses (PubMed:23526892).
  Evidence for the pathway: curator inference
Member: Ubiquitin-conjugating enzyme E2 5A, gene UBC5A (Os01g0658400), UniProt Q8S920, EC 2.3.2.23
  S-ubiquitinyl-[E1 ubiquitin-activating enzyme]-L-cysteine + [E2 ubiquitin-conjugating enzyme]-L-cysteine = [E1 ubiquitin-activating enzyme]-L-cysteine + S-ubiquitinyl-[E2 ubiquitin-conjugating enzyme]-L-cysteine.
  Evidence for the pathway: by sequence model
Member: Ubiquitin-conjugating enzyme E2 5B, gene UBC5B (Os02g0261100), UniProt Q8S919, EC 2.3.2.23
  S-ubiquitinyl-[E1 ubiquitin-activating enzyme]-L-cysteine + [E2 ubiquitin-conjugating enzyme]-L-cysteine = [E1 ubiquitin-activating enzyme]-L-cysteine + S-ubiquitinyl-[E2 ubiquitin-conjugating enzyme]-L-cysteine.
  Evidence for the pathway: by sequence model
Member: E3 ubiquitin-protein ligase XB3, gene XB3 (Os05g0112000), UniProt Q65XV2, EC 2.3.2.27
  S-ubiquitinyl-[E2 ubiquitin-conjugating enzyme]-L-cysteine + [acceptor protein]-L-lysine = [E2 ubiquitin-conjugating enzyme]-L-cysteine + N(6)-ubiquitinyl-[acceptor protein]-L-lysine.
Member: Probable E3 ubiquitin-protein ligase XBOS31, gene XBOS31 (Os01g0974400), UniProt Q94CT7, EC 2.3.2.27
  S-ubiquitinyl-[E2 ubiquitin-conjugating enzyme]-L-cysteine + [acceptor protein]-L-lysine = [E2 ubiquitin-conjugating enzyme]-L-cysteine + N(6)-ubiquitinyl-[acceptor protein]-L-lysine.
Member: Probable E3 ubiquitin-protein ligase XBOS32, gene XBOS32 (Os02g0791200), UniProt Q6KAE5, EC 2.3.2.27
  S-ubiquitinyl-[E2 ubiquitin-conjugating enzyme]-L-cysteine + [acceptor protein]-L-lysine = [E2 ubiquitin-conjugating enzyme]-L-cysteine + N(6)-ubiquitinyl-[acceptor protein]-L-lysine.
Member: Probable E3 ubiquitin-protein ligase XBOS33, gene XBOS33 (Os10g0521600), UniProt Q337A0, EC 2.3.2.27
  S-ubiquitinyl-[E2 ubiquitin-conjugating enzyme]-L-cysteine + [acceptor protein]-L-lysine = [E2 ubiquitin-conjugating enzyme]-L-cysteine + N(6)-ubiquitinyl-[acceptor protein]-L-lysine.
Member: Probable E3 ubiquitin-protein ligase XBOS34, gene XBOS34 (Os07g0446100), UniProt Q7XI08, EC 2.3.2.27
  S-ubiquitinyl-[E2 ubiquitin-conjugating enzyme]-L-cysteine + [acceptor protein]-L-lysine = [E2 ubiquitin-conjugating enzyme]-L-cysteine + N(6)-ubiquitinyl-[acceptor protein]-L-lysine.
Member: Probable E3 ubiquitin-protein ligase XBOS35, gene XBOS35 (Os08g0258200), UniProt Q7EZ44, EC 2.3.2.27
  S-ubiquitinyl-[E2 ubiquitin-conjugating enzyme]-L-cysteine + [acceptor protein]-L-lysine = [E2 ubiquitin-conjugating enzyme]-L-cysteine + N(6)-ubiquitinyl-[acceptor protein]-L-lysine.
Member: Probable E3 ubiquitin-protein ligase XBOS36, gene XBOS36 (Os06g0128700), UniProt Q4JHE0, EC 2.3.2.27
  S-ubiquitinyl-[E2 ubiquitin-conjugating enzyme]-L-cysteine + [acceptor protein]-L-lysine = [E2 ubiquitin-conjugating enzyme]-L-cysteine + N(6)-ubiquitinyl-[acceptor protein]-L-lysine.
Member: Probable E3 ubiquitin-protein ligase ZFP1, gene ZFP1 (Os01g0667700), UniProt Q5QLR5, EC 2.3.2.27
  S-ubiquitinyl-[E2 ubiquitin-conjugating enzyme]-L-cysteine + [acceptor protein]-L-lysine = [E2 ubiquitin-conjugating enzyme]-L-cysteine + N(6)-ubiquitinyl-[acceptor protein]-L-lysine.
  Evidence for the pathway: curator inference

Pathway: protein ubiquitination (protein modification) in Oryza sativa subsp. japonica (Rice).
